Gene set: GLYCOSIDE_HYDROLASE_GENE_FAMILIES_GLYCOSIDE_HYDROLASE_FAMILY_16
Species: Arabidopsis thaliana
Database: PlantGSEA
Description: Glycoside Hydrolase Gene Families ,Glycoside Hydrolase Family 16
Collection: other

Genes (32):
XTR6, XTH24, XTH19, XTH16, XTH1, XTH4, XTH15, XTH29, XTH31, XTH9, XTH17, XTH30, XTH18, XTH7, XTH14, XTH32, XTH3, XTH33, XTH20, XTH6, XTH12, XTH26, XTH13, XTH10, XTH28,
TCH4, XTH2, XTH11, XTH5, XTH21, EXGT-A3, XTH25
